FCGR2C (Homo sapiens): relations recorded in Comparative Toxicogenomics Database

FCGR2C is affected by all-trans-retinoic acid [PMID 33167477]; cinnamaldehyde [PMID 19524605]; cytarabine [PMID 19194470]; lipopolysaccharide [PMID 31059760]; nickel atom [PMID 24768652, 25583101]; paracetamol [PMID 31059760]; valproic acid [PMID 29154799].